# BST2
Organism: Homo sapiens
Identifier: Q10589
Protein name: Bone marrow stromal antigen 2

Regulation collected from pathway and interaction resources:
- GATA1 (Erythroid transcription factor) induces transcription of BST2 [ExTRI, NTNU.Curated, TRRUST, DoRothEA confidence D; PMID 16249385]
- STAT1 (Signal transducer and activator of transcription 1-alpha/beta) induces transcription of BST2 [DoRothEA-A, ENCODE-proximal, JASPAR, KEGG, PAZAR, DoRothEA confidence A; PMID 19122651]
- STAT3 (Signal transducer and activator of transcription 3) induces transcription of BST2 [ExTRI, NTNU.Curated; PMID 23702480]
- Transcription factors without a cited paper, each regulates transcription of BST2: IRF3 [JASPAR, KEGG, DoRothEA confidence C]; STAT2 [ARACNe-GTEx, ENCODE-proximal, HOCOMOCO, KEGG, ReMap, DoRothEA confidence A]
- Binding partners, no direction known: BST2 [DIP, HINT, IntAct; PMID 20880831, 20940320, 20399176, 19879838]

Intercellular roles and location: adhesion, cell adhesion, cell surface, cell surface ligand, extracellular, intracellular, ligand, peripheral, plasma membrane, plasma membrane peripheral, plasma membrane transmembrane, transmembrane, transmembrane predicted